ZNF180 (zinc finger protein 180)
Signalling relations curated in SPIKE. Organism: Homo sapiens.

- Upstream: ATM regulates (effect not stated) ZNF180 by phosphorylation [Matsuoka 2007, PMID 17525332]